# High-throughput cluster 357
Organism: Saccharomyces cerevisiae S288C
Source: YHTP2008, clusters from affinity purification and mass spectrometry

Subunits:
1. GIR2
2. RBG2